NADSYN1 (Homo sapiens): relations recorded in Recon X
Pathway Commons derived these pairs by rule from the database's reactions. Any PMIDs belong to those reactions, and may not test the pair.

NADSYN1 catalyses a step that follows the step catalysed by ALDH1A3 [PMID 11579996, 11946484]; ALDH3A1 [PMID 11579996, 11946484]; ALDH3B1 [PMID 11579996, 11946484]; ALDH3B2 [PMID 11579996, 11946484]; GLUL [PMID 8551033, 9359847, 12547821, 16267323, 18005987]; HACD1 [PMID 8602861, 8661012, 10395894, 10721716, 15489334]; HACD2 [PMID 8602861, 8661012, 10395894, 10721716, 15489334]; LGSN; NMNAT2 [PMID 12359228, 12547821, 12574164, 14516279, 16118205, 17402747]; NMNAT3 [PMID 12547821, 12574164, 14516279, 17402747]; SLC1A5 [PMID 8702519, 10698697, 12547821, 14530974]; SLC25A19 [PMID 9829974, 11311135, 11742806, 15280038, 16785209]; SLC38A1 [PMID 10747860, 10891391, 10930503, 11325958, 11342143, 11414754 and 1 more]; SLC38A2 [PMID 10747860, 10891391, 10930503, 11325958, 11342143, 11414754 and 3 more]; SLC38A3 [PMID 10823827, 12845534]; SLC38A4 [PMID 10747860, 10891391, 10930503, 11325958, 11342143, 11414754]; SLC38A5 [PMID 10823827, 12547821, 12845534]; SLC3A2 [PMID 10734121, 10863037, 11546643, 12547821, 14770310, 18195088]; SLC6A14 [PMID 10747860, 10891391, 10930503, 11325958, 11342143, 11414754 and 1 more]; SLC7A10 [PMID 10734121, 10863037, 14770310]; SLC7A5 [PMID 14770309, 14770310]; SLC7A6 [PMID 11546643, 12547821, 14770309, 14770310, 18195088]; SLC7A7 [PMID 11546643, 18195088].
NADSYN1 catalyses a step that precedes the step catalysed by AACS [PMID 12623130]; ACSL1 [PMID 15292367]; ACSL3 [PMID 15292367]; ACSL4 [PMID 15292367]; AK1 [PMID 12547821]; AK5 [PMID 9434148, 10215863, 12547821]; AK7 [PMID 12547821]; ALDH1A3 [PMID 11579996, 11946484]; ALDH3A1 [PMID 11579996, 11946484]; ALDH3B1 [PMID 11579996, 11946484]; ALDH3B2 [PMID 11579996, 11946484]; AMPD1 [PMID 1400401, 1429593, 2345176, 9857047, 12547821]; AMPD2 [PMID 1400401, 1429593, 2345176, 7646062, 9857047, 12547821 and 1 more]; AMPD3 [PMID 1400401, 1429593, 2345176, 9857047, 12547821]; BAAT [PMID 11980911]; BCAT1 [PMID 6933702, 9165094]; FASN [PMID 9759482, 14598172, 18406340]; FPGS [PMID 1409616, 8662720, 10777604, 12547821]; GAD1 [PMID 1924293, 8088791, 10673368, 12547821, 14691540, 16759710 and 1 more]; GAD2 [PMID 1924293, 8088791, 10673368, 12547821, 14691540, 16759710 and 1 more]; GCLC [PMID 7826375, 9675072, 10515893, 10733484, 12547821, 12663448 and 1 more]; GCLM [PMID 7826375, 9675072, 10515893, 10733484, 12547821, 12663448 and 1 more]; GLUL [PMID 8551033, 9359847, 12547821, 16267323, 18005987, 19895308]; GOT1 [PMID 2225456, 3346220, 6930651, 7113743, 7460273, 12547821 and 2 more]; GPD2 [PMID 1924964, 2009071, 2884217, 7341659, 10843999].
NADSYN1 catalyses a step that precedes the step catalysed by GPT [PMID 1931970, 9119391, 11863375, 12547821]; GPT2 [PMID 11863375, 12547821]; HIBCH [PMID 1968061]; KYAT1 [PMID 8908429, 10559215, 10756023]; LEFTY1 [PMID 438652, 6173037, 10749848, 10884298, 15026425]; LGSN; NME1 [PMID 1968061, 3511062]; NME1-NME2 [PMID 1968061, 3511062]; NME2 [PMID 1968061, 3511062]; NME3 [PMID 1968061, 3511062]; NME4 [PMID 1968061, 3511062]; NME5 [PMID 1968061, 3511062]; NME6 [PMID 1968061, 3511062]; NME7 [PMID 1968061, 3511062]; NT5C2 [PMID 11133996, 12547821]; OXSM [PMID 9759482, 14598172, 18406340]; PKLR [PMID 1968061, 3511062]; PKM [PMID 1968061, 3511062]; PRPS1; PRPS2; PSAT1 [PMID 12547821, 12633500]; PYCR1 [PMID 438652, 6173037, 10749848, 10884298, 15026425]; PYCR2 [PMID 438652, 6173037, 10749848, 10884298, 15026425]; PYCR3 [PMID 438652, 6173037, 10749848, 10884298, 15026425]; SLC17A6 [PMID 8632143, 11432869, 11698620, 12151341, 12547821, 12811560 and 1 more].
NADSYN1 catalyses a step that precedes the step catalysed by SLC17A7 [PMID 8632143, 11001057, 11432869, 11698620, 12151341, 12547821 and 3 more]; SLC17A8 [PMID 8632143, 11432869, 11698620, 12151341, 12547821, 12811560 and 2 more]; SLC25A12 [PMID 10369257, 10642534, 11566871, 12547821, 12602510, 14598172 and 4 more]; SLC25A13 [PMID 10369257, 10642534, 11566871, 12547821, 12602510, 14598172 and 4 more]; SLC25A18 [PMID 11897791, 12547821, 14598172, 15592994, 34679360]; SLC25A22 [PMID 11897791, 12547821, 14598172, 15592994, 34679360]; SLC27A2; SLC3A2 [PMID 7358676, 11417227, 12547821, 14770310, 15151999]; SLC7A11 [PMID 7358676, 11417227, 12547821, 14770310, 15151999].
NADSYN1 controls consumption of L-glutamine; deamido-NAD(+) [PMID 12547821].
NADSYN1 controls production of L-glutamate(1-) [PMID 12547821]; adenosine 5'-monophosphate.